EC 3.6.1.8: ATP diphosphatase (BRENDA)
Reaction: ATP + H2O = AMP + diphosphate
Class: Hydrolases > Acting on acid anhydrides > In phosphorus-containing anhydrides
Synonyms: ATPase, ATPDase, ATP pyrophosphohydrolase, pyrophosphatase, adenosine triphosphate, adenosine triphosphate pyrophosphatase, ATP pyrophosphatase, ATPdiphosphohydrolase, Pk-rec, ATPDase 1
BRENDA pathways: non-pathway related; oxidative phosphorylation; purine metabolism; pyrimidine metabolism
KEGG pathways: Biosynthesis of secondary metabolites; Purine metabolism; Pyrimidine metabolism
MetaCyc pathways: 8-oxo-(d)GTP detoxification I; ATP biosynthesis; dZTP biosynthesis; pyrimidine deoxyribonucleotides de novo biosynthesis I; pyrimidine deoxyribonucleotides de novo biosynthesis II; pyrimidine deoxyribonucleotides de novo biosynthesis III; pyrimidine deoxyribonucleotides dephosphorylation; superpathway of pyrimidine deoxyribonucleotides de novo biosynthesis (E. coli); tunicamycin biosynthesis

Heppel, L.A.; Hilmoe, R.J. Mechanism of enzymatic hydrolysis of adenosinetriphosphate (1953), J. Biol. Chem., 202, 217-226.
Organisms: Bos taurus, Oryctolagus cuniculus, Rattus norvegicus, Crotalus adamanteus
Protein: snake [Crotalus adamanteus]
Natural substrates and products: ATP + H2O -> AMP + diphosphate [Rattus norvegicus, Bos taurus, Oryctolagus cuniculus, Crotalus adamanteus]; ITP + H2O -> IMP + diphosphate [Crotalus adamanteus]
Metals and ions: Ca2+ [Rattus norvegicus]; Ca2+ (no effect) [Bos taurus]; Mg2+ [Rattus norvegicus]; Mg2+ (no effect) [Bos taurus]
Source tissue: kidney [Rattus norvegicus]; plasma [Bos taurus]
pH optimum: 8.4-9 [Bos taurus]
pH range: 6-10 (20% activity at pH 6, 50% activity at pH 10) [Bos taurus]; 7.4-8.8 (much higher activity at pH 8.8) [Crotalus adamanteus]
Thermal stability: 60 °C (30 min at 60°C causes no loss of activity) [Bos taurus]
Purification: partial purification [Bos taurus]

Kawamura, M.; Nagano, K. A calcium ion-dependent ATP pyrophosphohydrolase in Physarum polycephalum (1975), Biochim. Biophys. Acta, 397, 207-219.
Organisms: Physarum polycephalum
Protein: acellular slime mold
Natural substrates and products: ATP + H2O -> AMP + diphosphate; GTP + H2O -> GMP + diphosphate; ITP + H2O -> IMP + diphosphate
Substrates and products: beta,gamma-methylene ATP + H2O -> AMP + methylene diphosphate
Metals and ions: Ba2+ (no effect); Ca2+ (required for activity); Cd2+ (no effect); Co2+ (no effect); Cu2+ (no effect); Mg2+ (weak activation); Mn2+ (no effect); Sr2+ (partial substitution for Ca2+)
Inhibitors (-): Caffeine (25% inhibition at 3 mM)
KM: 2 mM for ATP
Source tissue: plasmodium
Subunits: tetramer (4 * 56000, SDS-PAGE and gel filtration)
Molecular weight: 56000 Da (SDS-PAGE); 240000 Da (gel filtration)
pH optimum: 7 (broad optimum range)

Kawamura, M.; Tonotsuka, N.; Nagano, K. Change in ATP-pyrophosphohydrolase activity during spherule formation of Physarum polycephalum (1976), Biochim. Biophys. Acta, 421, 195-202.
Organisms: Physarum polycephalum
Protein: acellular slime mold
Natural substrates and products: ATP + H2O -> AMP + diphosphate
Inhibitors (-): AMP (slight inhibition); cAMP (20% inhibition at 3 mM)
Source tissue: plasmodium

Flodgaard, H.; Torp-Pedersen, C. A calcium ion-dependent adenosine triphosphate pyrophosphohydrolase in plasma membrane from rat liver. Demonstration that the adenosine triphosphate analogues adenosine 5-[betagamma-imido]triphosphate and adenosine 5-[betagamma-methylene]-triphosphate are substrates for the enzyme (1978), Biochem. J., 171, 817-820.
Organisms: Rattus norvegicus
Natural substrates and products: ATP + H2O -> AMP + diphosphate
Substrates and products: beta, gamma-imido ATP + H2O -> AMP + imido diphosphate; beta,gamma-methylene ATP + H2O -> AMP + methylene diphosphate
Metals and ions: Ba2+ (weak inhibition in absence of Mg2+); Ca2+ (required for activity); Mg2+ (weak activation); Sr2+ (weak inhibition in absence of Mg2+)
Specific activity: 0.03-0.04 µmol/min/mg (with ATP as substrate)
Localisation: membrane
Source tissue: liver
Purification: partial purification

Torp-Pedersen, C.; Flodgaard, H.; Saermark, T. Studies on a Ca2+-dependent nucleoside triphosphate pyrophosphohydrolase in rat liver plasma membranes (1979), Biochim. Biophys. Acta, 571, 94-104.
Organisms: Rattus norvegicus
Natural substrates and products: ATP + H2O -> AMP + diphosphate; CTP + H2O -> CMP + diphosphate
Substrates and products: dATP + H2O -> dAMP + diphosphate; GTP + H2O -> GMP + diphosphate
Metals and ions: Ba2+ (weak activation); Ca2+ (required for activity); Mg2+ (weak activation); Sr2+ (weak activation)
Inhibitors (-): GMP (competitive inhibition with Ki: 0.001 mM); UDPGlc (very weak)
Ki: 0.001 mM for GMP (competitive inhibition)
KM: 0.00032 mM for ATP (with 0.1 mM free Ca2+, pH 8); 0.0022 mM for GTP (with 0.1 mM free Ca2+, pH 8)
Localisation: membrane (human erythrocyte membrane)
Source tissue: kidney; liver; 18 tissues examined
Molecular weight: 120000 Da

Capito, K.; Hansen, S.E.; Hedeskov, C.J.; Thams, D. Presence of ATP-pyrophosphohydrolase in mouse pancreatic islets (1986), Diabetes, 35, 1096-1100.
Organisms: Mus musculus
Natural substrates and products: ATP + H2O -> AMP + diphosphate
Metals and ions: Ba2+ (no effect); Ca2+ (required for activity); Co2+ (activating); Mg2+ (no effect); Mn2+ (no effect); Sr2+ (no effect); Zn2+ (activating)
Activators (+): 3-isobutyl-1-methylxanthine (activation in preincubation); cAMP (weak activation); glucose (activation in preincubation); NaF (20 mM); NaN3 (10 mM); oleic acid
Inhibitors (-): phosphatidylserine
KM: 0.076 mM for ATP (in presence of ZnCl2 and CaCl2); 0.18 mM for ATP (in presence of 2 mM ZnCl2); 0.2 mM for ATP (without added metal ions)
Source tissue: pancreatic islet

Masuda, I.; Hamada, J.; Haas, A.L.; Ryan, L.M.; McCarthy, D.J. A unique ectonucleotide pyrophosphohyrolase associated with porcine chondrocyte-derived vesicels (1995), J. Clin. Invest., 95, 699-704.
Organisms: Sus scrofa
Substrates and products: ATP + H2O -> AMP + diphosphate
KM: 0.83 mM for ATP (vesicle associated enzyme at pH 7.3); 1.28 mM for ATP (vesicle associated enzyme at pH 9.9)
Localisation: membrane (human erythrocyte membrane); soluble (two different localisations found)
Molecular weight: 61000 Da (SDS-PAGE, soluble enzyme); 127000 Da (SDS-PAGE, sedimentable enzyme)
pH optimum: 9.9 (particular enzymes)

Martins, S.M.; Torres, C.R.; Ferreira, S.T. Inhibition of the ecto-ATPdiphosphohydrolase of Schistosoma mansoni by thapsigargin (2000), Biosci. Rep., 20, 369-381.
Organisms: Schistosoma mansoni
Substrates and products: ATP + H2O -> AMP + diphosphate
Inhibitors (-): 15-desoxybludein (0.065 mg/ml, 11% inhibition); eremantolide C (0.065 mg/ml, 17% inhibition); glaucolide A (0.065 mg/ml, 11% inhibition); glaucolide B (0.065 mg/ml, 16% inhibition); goyazensolide (0.065 mg/ml, 10% inhibition); isogoyazensolide (0.065 mg/ml, 11% inhibition); licnofolide (0.065 mg/ml, 22% inhibition); no inhibition by 0.065 mg/ml 15-desoxygoyazensolide; thapsigargicin (0.065 mg/ml, 57% inhibition); thapsigargin (inhibits ATP hydrolysis, 70% inhibition at 0.065 mg/ml, mixed type inhibition, little or not affected by changes in free Ca2+ or Mg2+ concentrations, hydrolysis of ADP is not inhibited)
Ki: 0.02 mM for thapsigargin (37°C, pH 7.4, inhibition of ATP hydrolysis)
KM: 0.0173 mM for ATP (37°C, pH 7.4)
Names used: ATPDase; ATPdiphosphohydrolase

Rashid, N.; Morikawa, M.; Nagahisa, K.; Kanaya, S.; Imanaka, T. Characterization of a RecA/RAD51 homologue from the hyperthermophilic archaeon Pyrococcus sp. KOD1 (1997), Nucleic Acids Res., 25, 719-726.
Organisms: Thermococcus kodakarensis
Protein: radB (P95547)
Substrates and products: ATP + H2O -> AMP + diphosphate (the enzyme shows DNase activity on both single- and double-stranded DNAs along with the ATPase activity. ATPase activity is independent of both single-stranded and double-stranded DNAs)
Metals and ions: Zn2+ (preferable divalent cation for ATPase activity)
Subunits: dimer (2 * 28000, SDS-PAGE)
Molecular weight: 28000 Da (2 * 28000, SDS-PAGE); 49000 Da (gel filtration)
pH optimum: 8 (assay at)
Temperature optimum: 55 °C (assay at)
Cloning: expression in Escherichia coli
Names used: Pk-rec

Aleixo de Carvalho, L.S.; Geraldo, R.B.; de Moraes, J.; Silva Pinto, P.L.; de Faria Pinto, P.; Pereira, O.d.o.s. .S.; Da Silva Filho, A.A. Schistosomicidal activity and docking of Schistosoma mansoni ATPDase 1 with licoflavone B isolated from Glycyrrhiza inflata (Fabaceae) (2015), Exp. Parasitol., 159, 207-214 .
Organisms: Schistosoma mansoni, Schistosoma mansoni BH
Protein: ATPDase1 (Q7YTA4) (strain Belo Horizonte, Brazil) [Schistosoma mansoni, Schistosoma mansoni BH]
Inhibitors (-): licoflavone B (isolated from Glycyrrhiza inflata, possesses high in vitro schistosomicidal activity against adult worms of Schistosoma mansoni. Licoflavone B causes massive damage in the worm's tegument and inhibits egg laying, without affecting mammalian Vero cells. The tegument of Schistosoma mansoni is crucial for the parasite survival and its host immune defense. Licoflavone B is highly effective in inhibiting Schistosoma mansoni ATP diphosphohydrolase, docking studies with licoflavone B and SmATPase 1 revealing a spontaneous process. The docking study predicts different interactions between licoflavone B and ATPDase 1, corroborating with the in vitro inhibitory activity. Licoflavone B also shows inhibitory activity against ATPase in Schistosoma mansoni) [Schistosoma mansoni]; in vitro schistosomicidal activity of the crude extract of Glycyrrhiza inflata roots containing echinatin, licoflavone A and licoflavone B [Schistosoma mansoni]
IC50: 0.0315 mM for licoflavone B (pH and temperature not specified in the publication) [Schistosoma mansoni]
Source tissue: ATP diphosphohydrolases are ecto-enzymes localized on the external tegumental surface of Schistosoma mansoni. Worms are maintained in Biomphalaria glabrata snails as intermediate hosts and Mesocricetus auratus hamsters as definitive host [Schistosoma mansoni]
Names used: ATPDase 1 [Schistosoma mansoni]